Regulated operon: yxzE
Species: Bacillus subtilis 168
Database: DBTBS 4.1

Genes
Genes Synonyms Direction Genome position Function COG ID
yxzE
+ 3982973..3983173

 

Operon evidence: downstream genes are on the opposite strand
Reference: Huang X, et al. (1999)

Promoters

Binding factor Regulation Location Absolute position Binding seq.(cis-element) Experimental evidence
AbrB Negative -17:+25 3982930..3982971 TCATCCGTATAACAGATATGGTGAAAAAAGGGAGTGACGCGA Qian Q, et al. (2002): RG FT
SigW Promoter -39:+4 3982908..3982950 TGAAATGAAACCGGTCAGCGTTTCATCCGTATAACAGATATGG Huang X, et al. (1999): S1

Terminator

Terminator sequence Absolute position Position from stop codon Free energy [kcal/mol] Downstream of
GGAGGGGGCGGCGATTAAACGCCGCCTTTTTTTATTTCATTG
     >>>>>>>>      <<<<<<<<
3983161..3983182
-12..9
-17.9
yxzE
